5-Nitro-2-furfuryl methyl ether
KEGG compound C14293
Also called: NF 45

## Properties
* Formula: C6H7NO4
* Exact mass: 157.0375
* Mol weight: 157.1241

## Cross-references
* CAS: 586-84-5
* PubChem: 17395293
* ChEBI: 34458
* NIKKAJI: J6.739C
